Exchange and demand reactions in Geobacter metallireducens
Subsystem of Feist2014 - Geobacter metallireducens GS-15 metabolism (BioModels MODEL2204190002), a genome-scale metabolic model of Geobacter metallireducens. It holds 97 reactions.

Boundary reactions, cytosol, leaves the system: 5'-deoxyribose; S-Adenosyl-4-methylthio-2-oxobutanoate.

Boundary reactions, extra-organism, leaves the system: 2-Oxobutanoate; 3-hydroxy tetradecanoate (n-C14:0); 3-Methylbutanoic acid; p-Cresol; 4-Hydroxy-benzyl alcohol; 4-Hydroxybenzaldehyde; 4-Hydroxybenzoate; L-Cysteate; arsenate; butanol; Butyrate (n-C4:0); butanesulfonate; Benzoate; Benzaldehyde; Benzyl alcohol; Dodecanoate (n-C12:0); Anode (oxidized); Anode (reduced); Cathode (Oxidized); Cathode (reduced); ethanesulfonate; Ethanol; Formate; D-Galacturonate; D-Glucuronate; Glycerol; 4-Amino-4-deoxy-L-arabinose modified core oligosaccharide lipid A (G. metallireducens, variant 1); 4-Amino-4-deoxy-L-arabinose modified core oligosaccharide lipid B (G. metallireducens, variant 1); 4-Amino-4-deoxy-L-arabinose modified core oligosaccharide lipid A (G. metallireducens, variant 2); Guanine; H2; Hexadecanoate (n-C16:0); Hexadecenoate (n-C16:1); Hypoxanthine; Isobutyrate; L-Isoleucine; Isethionic acid; KDO(2)-lipid IV(A); KDO(2)-lipid IV(B); L-Leucine; KDO(2)-lipid (A); KDO(2)-lipid (B); L-Lysine; Methanol; Mn4+; methanesulfonate; Nitrite; Nitrate; octadecanoate (n-C18:0); octadecenoate (n-C18:1); Oxalate; Phenol; Propionate (n-C3:0); Propanol; Pentanoate; Pyruvate; sulfoacetate; Taurine; Technetium(IV); Technetium(VII); Toluene; Thiosulfate; tetradecanoate (n-C14:0); tetradecenoate (n-C14:1); Uranium(IV); Uranium(VI); Vanadium(IV); Vanadium(V); L-Valine.

Boundary reactions, extra-organism, enters the system: Acetate; Fe3+.

Boundary reactions, extra-organism, both ways: Calcium; Cadmium; Chloride; CO2; Co2+; chromate; Cu+; Cu2+; Fe2+; H+; H2O; potassium; magnesium; Mn2+; Molybdate; nitrogen; Sodium; Ammonium; nickel; Phosphate; Sulfite; Sulfate; tungstate; Zinc.